Organism: Mus musculus
Source: miRTarBase
Content: experimentally tested microRNA to target interactions; genes are those of the organism named

Repressed targets with strong evidence (2):
- Sik2 (salt inducible kinase 2): Luciferase reporter assay, Western blotting, Microarray, qRT-PCR, Flow cytometry; PMID 32345321
- Sik3 (SIK family kinase 3): Luciferase reporter assay, Western blotting, Microarray, qRT-PCR, Flow cytometry; PMID 32345321

Weak evidence from HITS-CLIP, PMID 21258322 (13):
Nudt5, Zfp558, Zfp952, Lars2, Pde4c, Rbm34, Mxi1, Senp5, Nrcam, Polr2l, Ankrd34b, Kbtbd2, Hmmr

Weak evidence from HITS-CLIP, PMID 23597149 (1):
Ino80d

microRNA: mmu-miR-5106
